Organism: Homo sapiens

Regulation collected from pathway and interaction resources:
- RAP1GDS1 (Rap1 GTPase-GDP dissociation stimulator 1) activates [this gene product] [HINT, SIGNOR; PMID 33961781, 35271311, 21242305]
- CIT (Citron Rho-interacting kinase) acts on [this gene product] [HPRD, PhosphoPoint; PMID 8543060]
- ROCK1 (Rho-associated protein kinase 1) acts on [this gene product] [HPRD, PhosphoPoint; PMID 8816443]
- Signalling regulators without a cited paper, each activates [this gene product]: GNA13, PTP4A1, PTP4A3 [Wang]
- Signalling regulators without a cited paper, each inhibits [this gene product]: NGF, NGFR, PRKACB, PTK2B [Wang]
- ETS1 (Protein C-ets-1) induces transcription of [this gene product] [ExTRI, NTNU.Curated, TRRUST, DoRothEA confidence D; PMID 16715134, 21732343, 23474984]
- FOXM1 (Forkhead box protein M1) induces transcription of [this gene product] [NTNU.Curated; PMID 22613004]
- hsa-miR-138-5p targets the mRNA of [this gene product] [miRTarBase, miRecords; PMID 20232393, 23007504]
- hsa-miR-106b targets the mRNA of [this gene product] [miRTarBase; PMID 25933027]
- hsa-miR-302b targets the mRNA of [this gene product] [miRTarBase; PMID 21490602]
- hsa-miR-372-3p targets the mRNA of [this gene product] [miRTarBase; PMID 21490602]
- hsa-miR-493-3p targets the mRNA of [this gene product] [miRTarBase; PMID 22057916]
- hsa-miR-93 targets the mRNA of [this gene product] [miRTarBase; PMID 25649143]
- Binding partners, no direction known: ARHGAP1 [HINT, HPRD, SPIKE; PMID 35271311, 16189514]; ARHGDIA [HINT, SPIKE; PMID 17353931, 35271311, 17145710]; DAAM1 [HINT, IntAct; PMID 18218625, 33961781]; DIAPH1 [HINT, HPRD; PMID 18218625, 33961781, 15864301]; RTKN [HINT, HPRD, SPIKE; PMID 33961781, 8662891, 16189514]

Intercellular roles and location: intracellular, plasma membrane
NetPath pathways: Gastrin

Target: RHOC
Identifier: P08134
Protein name: Rho-related GTP-binding protein RhoC